MetaCyc pathway: superpathway of allantoin degradation in plants

7 reactions in ModelSEED biochemistry, ordered through shared intermediates.

1. rxn15334 | (S)(+)-Allantoin amidohydrolase | H2O + (S)(+)-Allantoin <=> H+ + Allantoate | EC 3.5.2.5
2. rxn01746 | Allantoate amidinohydrolase | H2O + Allantoate <=> Urea + Ureidoglycolate | EC 3.5.3.4; dG'0 0.9 +/- 0.0 kcal/mol (openTECR)
3. rxn00101 | Urea amidohydrolase | H2O + 2 H+ + Urea => CO2 + 2 NH3 | EC 3.5.1.5; dG'0 -5.8 +/- 1.0 kcal/mol (Group contribution)
4. rxn00327 | (S)-ureidoglycolate amidohydrolase (decarboxylating) | H2O + 2 H+ + Ureidoglycolate => CO2 + 2 NH3 + Glyoxalate | EC 3.5.1.116, 3.5.3.19
5. rxn00562 | (S)-ureidoglycolate urea-lyase (glyoxylate-forming) | Ureidoglycolate <=> Glyoxalate + Urea | EC 4.3.2.3; dG'0 1.2 +/- 0.0 kcal/mol (openTECR)
6. rxn01747 | allantoate amidinohydrolase (decarboxylating) | H2O + 2 H+ + Allantoate => CO2 + NH3 + Ureidoglycine | EC 3.5.3.9
7. rxn03842 | Ureidoglycine aminohydrolase | H2O + Ureidoglycine => NH3 + Ureidoglycolate | EC 3.5.3.-, 3.5.3.26

Classes: Allantoin Degradation; Amine and Polyamine Degradation; Degradation/Utilization/Assimilation

Contains: allantoin degradation to glyoxylate I; allantoin degradation to glyoxylate II; allantoin degradation to glyoxylate III; allantoin degradation to ureidoglycolate I (urea producing); allantoin degradation to ureidoglycolate II (ammonia producing); urea degradation II